# Outer-membrane lipoprotein carrier protein (lolA, b0891, UniProt P61316)

Organism: Escherichia coli K-12 MG1655
General function: lipoprotein transport
Specific function: Participates in the translocation of lipoproteins from the inner membrane to the outer membrane. Only forms a complex with a lipoprotein if the residue after the N-terminal Cys is not an aspartate (The Asp acts as a targeting signal to indicate that the lipoprotein should stay in the inner membrane); the inner membrane retention signal functions at the release step.May act as a regulator of the RCS-phosphorelay signal transduction pathway.

## Gene Ontology
Function: chaperone-mediated protein transport across periplasmic space; lipoprotein localization to outer membrane; lipoprotein transport; lipoprotein transporter activity; outer membrane-bounded periplasmic space